protein TFG
KEGG ortholog K09292
Symbol: TFG

[Pathways]
- Pathways in cancer (map05200)
- Thyroid cancer (map05216)

[Diseases]
- Thyroid cancer (H00032)
- Charcot-Marie-Tooth disease (H00264)
- Hereditary spastic paraplegia (H00266)

[Genes in model organisms]
- Homo sapiens (human): TFG
- Mus musculus (house mouse): Tfg
- Caenorhabditis elegans (nematode): tfg-1
- Rattus norvegicus (rat): Tfg
- Danio rerio (zebrafish): tfg

[References]
- Mencinger M et al. Characterization and chromosomal mapping of the human TFG gene involved in thyroid carcinoma. Genomics 41:327-31 (1997) PMID:9169129
- Witte K et al. TFG-1 function in protein secretion and oncogenesis. Nat Cell Biol 13:550-8 (2011) doi:10.1038/ncb2225
